talinolol
Homo sapiens, Comparative Toxicogenomics Database, MeSH C011550

Interactions in context:
- talinolol inhibits the reaction [SLC22A1 protein results in increased uptake of 1-Methyl-4-phenylpyridinium] (PMID 21641380)
- talinolol inhibits the reaction [SLC22A5 protein results in increased uptake of Carnitine] (PMID 21641380)
- SLCO1B1 polymorphism affects the susceptibility to talinolol (PMID 16542205)
